Pathway: glycolysis
Organism: Stellaria longipes (Longstalk starwort) (Alsine longipes)

Class: Carbohydrate degradation

Sub-pathway: D-glyceraldehyde 3-phosphate from glycerone phosphate
Step 1 of 1: Triosephosphate isomerase, cytosolic, gene TPI, UniProt P48497, EC 5.3.1.1
  D-glyceraldehyde 3-phosphate = dihydroxyacetone phosphate [RHEA:18585]
  Location: Cytoplasm
